Corydalis saxicola Bunting total alkaloids attenuate paclitaxel-induced peripheral neuropathy through PKCE/p38 MAPK/TRPV1 signaling pathway
Corydalis saxicola Bunting total alkaloids attenuate paclitaxel-induced peripheral neuropathy through PKCε/p38 MAPK/TRPV1 signaling pathway. Chu Xue, et al. Chin Med. 2021;16:58. PMC8287815, F8

Schematic summary of CSBTA effect and potential mechanism on PIPN

Possible Homo sapiens genes, matched automatically to the figure's text: AIMP2, CORD1, HSPG2, PLCE1, PLCZ1, PLCB1, PLCB2, PLCB3, PLCB4, PLCD1, PLCD3, PLCD4, PLCG1, PLCG2, MAPK1, MAPK3, MAPK11, MAPK12, MAPK13, MAPK14, MAPK8, MAPK9, MAPK10, CRK, GRAP2, AHSA1, POLDIP2, PRRT2, PRKCA, PRKCB, PRKCD, PRKCE, PRKCG, PRKCH, PRKCI, PRKCQ, PRKCZ, PRKD3, TRPV1, IL13, TNF
